SAG
Type: protein
Organism: Homo sapiens
Identifier: P10523
Protein name: S-arrestin

Curated causal relations that act on it:
- NEDD4 (E3 ubiquitin-protein ligase NEDD4) destabilizes SAG by polyubiquitination.
  Evidence (PMID 25216516; Homo sapiens, HEK-293 cell): Here we report that NEDD4-1, a HECT domain-containing E3 ubiquitin ligase, binds via its HECT domain directly with SAG's C-terminal RING domain and ubiquitylates SAG for proteasome-mediated. We also found that SAG bridges NEDD4-1 via its C-terminus and CUL-5 via its N-terminus to form a NEDD4-1/SAG/CUL-5 tri-complex. Biologically, NEDD4-1 overexpression sensitizes cancer cells to etoposide-induced apoptosis by reducing SAG levels through targeted degradation. Thus, SAG is added to a growing list of NEDD4-1 substrates and mediates its biological function. degradation.
- NEDD4 (E3 ubiquitin-protein ligase NEDD4) down-regulates the quantity of SAG by ubiquitination.
  Evidence (PMID 25216516; Homo sapiens): These data collectively indicate that NEDD4-1 negatively regulates the SAG protein levels. Third, NEDD4-1 promotes SAG poly-ubiquitylation and degradation, as demonstrated by both in vitro and in vivo ubiquitylation assays.